PNLIPRP1 (Homo sapiens): relations recorded in Comparative Toxicogenomics Database

PNLIPRP1 is affected by Resveratrol [PMID 23557933]; Vitamin E [PMID 19244175]; all-trans-retinoic acid [PMID 31600526]; benzo[a]pyrene [PMID 22316170, 27901495]; silicon dioxide [PMID 23806026]; tebuconazole [PMID 30458266]; testosterone [PMID 19693291, 33359661]; valproic acid [PMID 29154799, 29501571].